MNXR103495: RE0944

Reaction: alpha-maltohexaose + beta-D-fructose = alpha-maltoheptaose + H2O
Mass and charge balanced.
Compounds:
- alpha-maltohexaose (MNXM1093344; chebi:61953), C36H62O31, charge 0, SMILES OC[C@H]1O[C@H](O[C@H]2[C@H](O)[C@@H](O)[C@@H](O[C@H]3[C@H](O)[C@@H](O)[C@@H](O[C@H]4[C@H](O)[C@@H](O)[C@@H](O[C@H]5[C@H](O)[C@@H](O)[C@@H](O[C@H]6[C@H](O)[C@@H](O)[C@@H](O)O[C@@H]6CO)O[C@@H]5CO)O[C@@H]4CO)O[C@@H]3CO)O[C@@H]2CO)[C@H](O)[C@@H](O)[C@@H]1O
- beta-D-fructose (MNXM1364098; chebi:28645), C6H12O6, charge 0, SMILES OC[C@H]1O[C@](O)(CO)[C@@H](O)[C@@H]1O
- alpha-maltoheptaose (MNXM1104130; chebi:61954), C42H72O36, charge 0, SMILES OC[C@H]1O[C@H](O[C@H]2[C@H](O)[C@@H](O)[C@@H](O[C@H]3[C@H](O)[C@@H](O)[C@@H](O[C@H]4[C@H](O)[C@@H](O)[C@@H](O[C@H]5[C@H](O)[C@@H](O)[C@@H](O[C@H]6[C@H](O)[C@@H](O)[C@@H](O[C@H]7[C@H](O)[C@@H](O)[C@@H](O)O[C@@H]7CO)O[C@@H]6CO)O[C@@H]5CO)O[C@@H]4CO)O[C@@H]3CO)O[C@@H]2CO)[C@H](O)[C@@H](O)[C@@H]1O
- H2O (WATER; mnx:WATER), H2O, charge 0, SMILES [H]O[H]

The same reaction in each source database:
- BiGG RE0944C (RE0944): D-Fructose + Maltohexaose = H2O H2O + Maltoheptaose
- VMH RE0944C: Water + maltoheptaose => D-Fructose + Maltohexaose
